Enzyme class EC 1.7.99.-: Oxidoreductases > Acting on other nitrogenous compounds as donors > With other acceptors

Members:

- EC 1.7.99.1: hydroxylamine reductase. A + NH4(+) + H2O = hydroxylamine + AH2 + H(+)
- EC 1.7.99.2: Deleted entry
- EC 1.7.99.3: Transferred entry: 1.7.2.1 (nitrite reductase (NO-forming))
- EC 1.7.99.4: Transferred entry: 1.7.1.1 (nitrate reductase (NADH)), 1.7.1.2 (nitrate reductase [NAD(P)H]), 1.7.1.3 (nitrate reductase (NADPH)), 1.7.5.1 (nitrate reductase (quinone)), 1.7.7.2 (ferredoxin--nitrate reductase) and 1.9.6.1 (nitrate reductase (cytochrome))
- EC 1.7.99.5: Transferred entry: 1.5.1.20 (methylenetetrahydrofolate reductase [NAD(P)H])
- EC 1.7.99.6: Transferred entry: 1.7.2.4 (nitrous-oxide reductase)
- EC 1.7.99.7: Transferred entry: 1.7.2.5 (nitric-oxide reductase (cytochrome c))
- EC 1.7.99.8: Transferred entry: 1.7.2.8 (hydrazine dehydrogenase)
